MNXR198974: ubiquinol:ferricytochrome-c oxidoreductase

Reaction: a ubiquinone + 2 Ferrocytochrome c = 2 Ferricytochrome c + Ubiquinol
Not balanced or not checked.
EC numbers: 7.1.1.8 (quinol--cytochrome-c reductase)

The same reaction in each source database:
- KEGG R02161 (ubiquinol:ferricytochrome-c oxidoreductase): Ubiquinol + 2 Ferricytochrome c <=> Ubiquinone + 2 Ferrocytochrome c + 2 H+
